PKI 166
Homo sapiens, Comparative Toxicogenomics Database, MeSH C410026

PKI 166 results in decreased activity of protein:
- ERBB2 (PMID 15377668)
- SLCO1B1 (PMID 15280219)

Interactions in context:
- ABCC2 protein affects the transport of PKI 166 metabolite (PMID 15280219)
- [PKI 166 co-treated with PD 173074] results in decreased expression of CCND1 protein (PMID 15377668)
- PKI 166 results in decreased activity of and results in decreased phosphorylation of EGFR protein (PMID 12912971)
- [PKI 166 co-treated with PD 173074] results in decreased activity of RPS6KB1 protein (PMID 15377668)
- PKI 166 inhibits the reaction [SLCO1B1 protein affects the transport of estradiol-17 beta-glucuronide] (PMID 15280219)
- SLCO1B1 protein affects the transport of PKI 166 metabolite (PMID 15280219)

Effects on cell and tissue processes:
- [PKI 166 results in decreased activity of and results in decreased phosphorylation of EGFR protein] promotes the reaction [Paclitaxel results in increased apoptotic process], in Cell Line, Tumor (PMID 12912971)
